Pkdrej (MGI:MGI:1338786)
GO-CAM causal activity model. Organism: Mus musculus.

Annotated activities:
- Pkdrej acts causally upstream of or within regulation of acrosome reaction [mutant phenotype: PMID 18562295]
Other statements:
- Pkdrej (located in plasma membrane (part of sperm)) [direct assay: PMID 16261614]